IGLV5-52 (Homo sapiens): relations recorded in Comparative Toxicogenomics Database

IGLV5-52 is affected by iron dichloride [PMID 35984750].